Exopolysaccharide Biosynthesis in Xylella fastidiosa
Subsystem of Oliveira2022 - GSM Model of the Xylella fastidiosa’s_iMS508 (BioModels MODEL2205020002), a genome-scale metabolic model of Xylella fastidiosa. It holds 7 reactions and 9 genes.

- EPS4 + Acetyl-CoA → Fastidian Gum + CoA + di-trans,poly-cis-Undecaprenyl diphosphate in the cytoplasmic. Acetyl-CoA+EPS4=>FastidianGum+CoA+Undecaprenyldiphosphate, encoded by B9J09_RS03195.
- di-trans,poly-cis-Undecaprenyl diphosphate + UDP-glucose → EPS1 + UMP in the cytoplasmic. UDP-Glucose+Undecaprenyldiphosphate=>EPS1+UMP, encoded by B9J09_RS03185.
- EPS1 + UDP-glucose → UDP + EPS2 in the cytoplasmic. UDP-Glucose+EPS1=>UDP+EPS2, encoded by B9J09_RS03220.
- GDP-mannose + EPS2 → EPS3 + GDP in the cytoplasmic. GDP-Mannose+EPS2=>EPS3+GDP, encoded by B9J09_RS03200.
- UDP-glucuronate + EPS3 → UDP + EPS4 in the cytoplasmic. UDP-Glucuronate+EPS3=>EPS4+UDP, encoded by B9J09_RS03215.
- Fastidian Gum [cytoplasmic] → Fastidian Gum [periplasmic]. FastidianGum(cytop)=>FastidianGum(perip), encoded by B9J09_RS03190 and B9J09_RS03180 and B9J09_RS03210.
- Fastidian Gum [periplasmic] → Fastidian Gum [extracellular]. FastidianGum(perip)=>FastidianGum(extr), encoded by B9J09_RS03175.